Pathway figure: Schematic model depicting the proposed signaling pathway in LH/hCG-induced LHR mRNA down-regulation.Binding of ligand to LH receptor induces activation of ERK1/2 through the cAMP/PKA pathway
Paper: Structure, Function and Regulation of Gonadotropin Receptors- A Perspective. K. M. J. Menon, et al. Mol Cell Endocrinol. ;356(1-2):88-97. PMC3327826, F5

Caption: Schematic model depicting the proposed signaling pathway in LH/hCG-induced LHR mRNA down-regulation.Binding of ligand to LH receptor induces activation of ERK1/2 through the cAMP/PKA pathway. This leads to an increase in the expression of LRBP and thereby its’ LHR mRNA binding activity, which ultimately results in LHR mRNA degradation. Copyright 2011, The Endocrine Society.
